Caption: Upper panel: Intermediates of cysteine biosynthesis in mammals and bacteria. The red arrows indicate the biosynthetic pathway in mammals and the yellow arrows the biosynthetic pathway in bacteria. Lower panel: Sulfur assimilation in bacteria. Sulfate and thiosulfate are the most abundant forms of extracellular sulfur, the latter being predominant under less oxidizing conditions. Inorganic sulfur enters the cells through specific transporters. In contrast to OASS-A, OASS-B can directly use thiosulfate for cysteine biosynthesis. The product S-sulfo-L-cysteine is reduced by glutaredoxins to cysteine and sulfide that enters in the last step of the sulfate reduction pathway , .
Paper: Isozyme-Specific Ligands for O-acetylserine sulfhydrylase, a Novel Antibiotic Target. Francesca Spyrakis, et al. PLoS One. 2013;8(10):e77558. PMC3805590, F1
Pathway figure: Isozyme-Specific Ligands for O-acetylserine sulfhydrylase, a Novel Antibiotic Target
